RPL5: innate immunity interactions
Curated in InnateDB. Organism: Homo sapiens.

- Ubiquitination reaction involving RPL5 and UBB (ubiquitination reaction). ubiquitinase assay, T cell, T-lymphocyte cell line, PMID 24816145
- ZNF707 interacts with RPL5 (physical association). anti tag coimmunoprecipitation, epithelial cell, embryonic kidney cell line, PMID 26186194